Organism: Homo sapiens
Assembly: Heterotrimer

Components:
1. ATP1A1 (Sodium/potassium-transporting ATPase subunit alpha-1, UniProt P05023), 1 copy
2. ATP1B1 (Sodium/potassium-transporting ATPase subunit beta-1, UniProt P05026), 1 copy
3. FXYD4 (FXYD domain-containing ion transport regulator 4, UniProt P59646), 1 copy

Ligands: Mg2+ (CHEBI:18420); Rb+ (CHEBI:49847); K+ (CHEBI:29103); Na+ (CHEBI:29101); ATP (CHEBI:15422)
EC: 7.2.2.13
Rhea reactions: RHEA:18353
Reactome: R-HSA-936770
Evidence: physical interaction evidence used in manual assertion (ECO:0000353); intact:EBI-46435113
References: PMID 18075585, PMID 25772291, PMID 19542013, PMID 36926029, PMID 21228272

Complex: Sodium:potassium-exchanging ATPase complex, FXYD4 variant
Complex Portal accession: CPX-8142
Also called: Na+/K+ pump; Na(+)/K(+) pump; Na(+)/K(+)-exchanging ATPase complex; sodium:potassium ATPase pump; Na(+)/K(+) ATPase alpha-beta-gamma complex; sodium:potassium ATPase alpha-beta-gamma complex; sodium:potassium pump; Na+/K+ ATPase alpha-beta-gamma complex; Na(+)/K(+)-ATPase pump; Na+/K+-exchanging ATPase complex; Na+/K+-ATPase pump

An ATPase-dependent transmembrane transport complex capable of generating electrochemical gradients by exchanging three intracellular sodium ions for two extracellular potassium ions during each cycle of ATP hydrolysis. Na+/K+ pumps can also generate an inward current of protons. Each transport cycle comprises a sequence of conformational transitions that permit extracellular K+ ions to access the binding sites in phosphorylated pumps and cytoplasmic Na+ ions to access the sites after dephosphorylation . Binding of the third Na+ ion triggers autophosphorylation, and binding of the second K+ ion prompts auto-dephosphorylation. This coupling of alternating ion access to ATP hydrolysis ensures forward, energetically uphill, progress of the Na+/K+ transport cycle. The larger pumped Na+ efflux than K+ influx constitutes outward current, a direction tending to make the membrane potential more negative. However, because each step in the cycle is reversible , if the normally transported intracellular Na+ and extracellular K+ are both scarce, the cycle can run backward, thus synthesizing ATP and generating inward, depolarizing current. Variants containing ATP1A1-ATP1B1 appear to be most widely expressed.

Properties: The alpha subunit contains the Na+, K+ and ATP binding sites. The beta subunit is required for routing of the alpha subunit to the plasma membrane and for occlusion of the K+ ions. The gamma subunit regulates the pumping activity in a tissue- and isoform-specific way. Occlusion of K+ is vital for the stability of the complex.

Gene Ontology: sodium:potassium-exchanging ATPase complex (GO:0005890); cellular sodium ion homeostasis (GO:0006883); potassium ion import across plasma membrane (GO:1990573); sodium ion export from cell (GO:0036376); establishment or maintenance of transmembrane electrochemical gradient (GO:0010248); hydrogen ion transmembrane transport (GO:1902600); cellular potassium ion homeostasis (GO:0030007); sodium:potassium-exchanging ATPase activity (GO:0005391); ATP binding (GO:0005524); potassium ion binding (GO:0030955); sodium ion binding (GO:0031402); proton binding (GO:1901691); hydrogen ion transmembrane transporter activity (GO:0015078)